Cacng2 (MGI:MGI:1316660)
GO-CAM causal activity model. Organism: Mus musculus.

Annotated activities:
- Cacng2 acts causally upstream of or within regulation of membrane potential (occurs in thalamus) [mutant phenotype: PMID 12151514]
- Cacng2 acts causally upstream of or within membrane hyperpolarization (occurs in neocortex) [mutant phenotype: PMID 9065835]
- Cacng2 acts causally upstream of or within neuromuscular junction development [mutant phenotype: PMID 17320843]
- Cacng2 acts causally upstream of or within membrane depolarization (occurs in neocortex) [mutant phenotype: PMID 9065835]
- Cacng2 acts causally upstream of or within nervous system process [mutant phenotype: PMID 9293489]
- Cacng2 acts causally upstream of or within transmission of nerve impulse [genetic interaction: PMID 15677329]
- Cacng2 has voltage-gated calcium channel activity; occurs in CNS neuron (sensu Vertebrata); occurs in thalamus [mutant phenotype: PMID 12151514]
Other statements:
- Cacng2 (part of AMPA glutamate receptor complex) [direct assay: PMID 22632720]